Il2: innate immunity interactions
Curated in InnateDB. Organism: Mus musculus.

- Complex of 3 interactors (physical association; Il2 dna). chromatin immunoprecipitation assay, B cell, spleen, PMID 17513763
- Complex of 3 interactors (physical association; Il2 dna). unspecified method, PMID 11278367; chromatin immunoprecipitation assay, B cell, spleen, PMID 17513763
- Complex of 3 interactors (physical association; Il2 dna). unspecified method, PMID 9510247; unspecified method, PMID 7565783; unspecified method, PMID 11278367; chromatin immunoprecipitation assay, B cell, spleen, PMID 17513763
- Complex of 3 interactors (physical interaction; Il2 dna). electrophoretic mobility shift assay, PMID 11485737
- Il2 interacts with Hspg2 (physical association; Il2 dna). pull down, spleen, PMID 18040286
- Il2 interacts with Rela (physical association; Il2 dna). chromatin immunoprecipitation assay, T cell, spleen, PMID 23578476
- Il2 interacts with Rela (transcriptional regulation; Il2 dna). chromatin immunoprecipitation assay, T-helper 1 cell, PMID 16275766
- Il2 interacts with Tbx21 (transcriptional regulation; Il2 dna). chromatin immunoprecipitation assay, T-helper 1 cell, PMID 16275766; pull down, PMID 16275766
- Il2 interacts with Xrcc5 (physical association; Il2 dna). chromatin immunoprecipitation assays, spleen, PMID 17389650
- Il2 interacts with Xrcc6 (physical association; Il2 dna). chromatin immunoprecipitation assays, spleen, PMID 17389650
- Il2 physically interacts with Rel (physical interaction; Il2 dna). chromatin immunoprecipitation assays, monocyte, splenocyte, PMID 17182554
- Il2ra interacts with Il2 (physical association). competition binding, pro-B cell, peripheral blood, PMID 8894436; surface plasmon resonance, PMID 8580082
- Ilf3 interacts with Il2 (physical association; Il2 dna). chromatin immunoprecipitation assays, spleen, PMID 17389650
- Zeb1 interacts with Il2 (transcriptional regulation; Il2 dna). chromatin immunoprecipitation assays, T cell, T-cell lymphoma cell, PMID 19181930